YPI1, Ypi1p (Saccharomyces cerevisiae S288c)

Lipid-related gene in the LIPID MAPS Proteome Database (LMP007339). Gene ID 850553. UniProt P43587.

Synonyms: -
Function: Regulator of type 1 phosphatases which maintains protein phosphatase activity under strict control. Regulates the nuclear localization of type 1 phosphatase GLC7 and SDS22, and is involved in the regulation of mRNA 3'-end processing. May also regulate the activity of type 1 phosphatase PPZ1. {ECO:0000269 PubMed:14506263, ECO:0000269 PubMed:16137619, ECO:0000269 PubMed:17142459, ECO:0000269 PubMed:18172024}.
Similarity: Belongs to the YPI1 family
Similarity: Belongs to the YPI1 family. {ECO:0000305}.
Subcellular Location: Nucleus {ECO:0000269 PubMed:17142459, ECO:0000269 PubMed:18172024}.
Subunit: Interacts with GLC7, PPZ1 and SDS22. {ECO:0000269 PubMed:14506263, ECO:0000269 PubMed:17142459, ECO:0000269 PubMed:18172024}.
GO function: protein phosphatase type 1 activator activity (IGI); protein serine/threonine phosphatase inhibitor activity (IDA)
GO process: cellular ion homeostasis (IMP); glycogen metabolic process (IMP); mitotic spindle assembly checkpoint (IGI); negative regulation of phosphoprotein phosphatase activity (IDA); negative regulation of protein dephosphorylation (IDA); positive regulation of phosphoprotein phosphatase activity (IGI); regulation of protein localization to nucleus (IDA)
GO component: nucleus (IDA)
Domains: PPI_Ypi1